Organism: Herpetosiphon aurantiacus ATCC 23779
Source: RegPrecise 3
Regulator type: RNA regulatory element
Size: 4 genes in 1 operons
Method: comparative genomics reconstruction; positions are relative to the first gene's start codon

Regulated operons:
- Haur_4345-Haur_4344-Haur_4343-serS. Element: GCCACTGATGTTGAC... at -274 (score 65.1). Genes: Haur_4345: hypothetical protein; Haur_4344: hypothetical protein; Haur_4343: hypothetical protein; serS (Haur_4342): Seryl-tRNA synthetase (EC 6.1.1.11).

Regulon: T-box(Ser) regulon
Biological process: Amino acid metabolism
Effector: Ser-tRNA
Regulator family: RF00230
Regulog: T-box(Ser) - Chloroflexia
